A pathway map showing energy production, management and carbon storage in a Chlamydomonas reinhardtii cell
Subcellular Energetics and Carbon Storage in Chlamydomonas. Adrien Burlacot, et al. Cells. 2019 Oct;8(10):1154. PMC6830334, F2

A pathway map showing energy production, management and carbon storage in a Chlamydomonas reinhardtii cell. Abbreviations: AOX, alternative oxidase; ATP, adenosine triphosphate; β-oxi., β-oxidation; CBB, Calvin Benson Bassham; C1, mitochondria respiratory complex 1; FA, fatty acid; FAS, fatty acid synthase; Fd, ferredoxin; FLV, flavodiiron protein; FNR, ferredoxin-NADP+ reductase; Hase, hydrogenase; MDH2, malate dehydrogenase 2; NAD(P)H, nicotinamide adenine dinucleotide (phosphate); NDA2, NAD(P)H dehydrogenase 2; NiR, nitrite reductase; PQ/PQH2, plastoquinone/plastoquinol; PTOX, plastoquinone terminal oxidase; PS, photosystem; TAG, triacylglycerol; TCA, tricarboxylic acid cycle; UQ/UQH2, ubiquinone/ubiquinol.
